References for The Putative Peptide Transporter Carbon Starvation CstA (CstA) Family (TC 9.B.59)

Schultz, J.E. and A. Matin. (1991). Molecular and functional characterization of a carbon starvation gene of Escherichia coli. J. Mol. Biol. 218: 129-140. 1848300